TCF dependent signaling in response to WNT

Organism: Homo sapiens
Source: Reactome R-HSA-201681

Parent pathway: Signaling by WNT
Sub-pathways:
- Formation of the beta-catenin:TCF transactivating complex
- Disassembly of the destruction complex and recruitment of AXIN to the membrane
- Regulation of FZD by ubiquitination
- Degradation of DVL
- Negative regulation of TCF-dependent signaling by WNT ligand antagonists
- WNT mediated activation of DVL
- Deactivation of the beta-catenin transactivating complex
- Negative regulation of TCF-dependent signaling by DVL-interacting proteins
- Degradation of AXIN

19 WNT ligands and 10 FZD receptors have been identified in human cells; interactions amongst these ligands and receptors vary in a developmental and tissue-specific manner and lead to activation of so-called 'canonical' and 'non-canonical' WNT signaling. In the canonical WNT signaling pathway, binding of a WNT ligand to the Frizzled (FZD) and lipoprotein receptor-related protein (LRP) receptors results in the inactivation of the destruction complex, the stabilization and nuclear translocation of beta-catenin and subsequent activation of T-cell factor/lymphoid enhancing factor (TCF/LEF)-dependent transcription. Transcriptional activation in response to canonical WNT signaling controls processes such as cell fate, proliferation and self renewal of stem cells, as well as contributing to oncogenesis (reviewed in MacDonald et al, 2009; Saito-Diaz et al, 2013; Kim et al, 2013).
References, PMID: 23343194, 23256519, 19619488

Steps, following the curated links (steps without a link are placed after those that make their inputs):

Step 1: WNT binds to FZD and LRP5/6
The canonical WNT signaling pathway is initiated when WNT ligands bind to the 7 pass transmembrane receptor Frizzled (FZD) proteins (reviewed in Saito-Diaz et al, 2013). The single pass low-density lipoprotein receptor-related protein (LRP) 5/6 membrane proteins are thought to act as co-receptors with FZD proteins for WNTs, although the details are not fully worked out and a FZD:LRP interaction has not been demonstrated with endogenous proteins in vivo (reviewed in He et al, 2004). LRP5/6 have also been shown to bind directly to a subset of WNT proteins, although the data is conflicting (see for instance Tamai et al, 2000; Semenov et al, 2001; Cong et al, 2004; Wu and Nusse, 2002; Mao et al, 2001). Recent crystal structures have demonstrated direct binding of purified WNT proteins to LRP6 and FZD8 in vitro (Ahn et al, 2011; Janda et al, 2012; Chu et al, 2013), but it is not clear whether the LRP and FZD receptors bind WNTs independently, sequentially or cooperatively in vivo (reviewed in He et al, 2004; Saito-Diaz et al, 2013).
LRP5/6 [plasma membrane] + canonical WNTs [extracellular region] + canonical FZD receptors [plasma membrane] → WNT:FZD:LRP5/6 [plasma membrane]
Inhibited by: KRM:DKK:LRP5/6 [plasma membrane] | SOST:LRP5/6 [plasma membrane] (active unit: SOST) | WIF1:WNT [extracellular region] (active unit: WIF1) | WNT3A:sFRP [extracellular region] (active unit: sFRP)
Where:
  LRP5/6 = any of LRP6, LRP5
  canonical WNTs = any of N4GlycoAsn-PalmS WNT1, N4GlycoAsn-PalmS WNT3A, N4GlycoAsn-PalmS WNT8A, N4GlycoAsn-PalmS WNT8B
  N4GlycoAsn-PalmS WNT1: with N4-glycosyl-L-asparagine, O-palmitoleyl-L-serine at 224
  N4GlycoAsn-PalmS WNT3A: with N4-glycosyl-L-asparagine, O-palmitoleyl-L-serine at 209
  N4GlycoAsn-PalmS WNT8A: with N4-glycosyl-L-asparagine, O-palmitoleyl-L-serine at 186
  N4GlycoAsn-PalmS WNT8B: with N4-glycosyl-L-asparagine, O-palmitoleyl-L-serine at 186
  canonical FZD receptors = any of FZD1, FZD2
  WNT:FZD:LRP5/6 = complex of LRP5/6, canonical WNTs, canonical FZD receptors
  KRM:DKK:LRP5/6 = complex of KRM1/2, DKK, LRP5/6
  KRM1/2 = any of KREMEN2, KREMEN1
  DKK = any of DKK1, DKK2, DKK4
  SOST:LRP5/6 = complex of LRP5/6, SOST
  WIF1:WNT = complex of WIF1, WIF1-binding WNTs
  WIF1-binding WNTs = any of N4GlycoAsn-PalmS WNT3A, N4GlycoAsn-PalmS WNT4, palmitoleyl-N-glycosyl WNT5A, N4GlycoAsn-PalmS WNT9A
  N4GlycoAsn-PalmS WNT4: with N4-glycosyl-L-asparagine, O-palmitoleyl-L-serine at 212
  palmitoleyl-N-glycosyl WNT5A: with N4-glycosyl-L-asparagine, O-palmitoleyl-L-serine at 244
  N4GlycoAsn-PalmS WNT9A: with N4-glycosyl-L-asparagine, O-palmitoleyl-L-serine at 221
  WNT3A:sFRP = complex of sFRP, N4GlycoAsn-PalmS WNT3A
  sFRP = any of SFRP1, SFRP2
References, PMID: 15084453, 11029007, 11448771, 15459103, 23256519, 22000856, 12205098, 11357136, 22653731, 23791946
Follows, from another pathway: secretion of WNT ligands (in WNT ligand biogenesis and trafficking)
Followed by: step 2

Step 2: FZD recruits DVL to the receptor complex
DVL is recruited to the plasma membrane through a direct interaction between its PDZ domain and a conserved motif of FZD located after the seventh transmembrane region. Recruitment of DVL to the receptor complex is thought to initiate recruitment of AXIN and GSK3beta (Fujii et al, 2007; Wong et al, 2003; Zeng et al, 2008; Tauriello et al, 2012).
pp-DVL [cytosol] + WNT:FZD:LRP5/6 [plasma membrane] → WNT:FZD:LRP5/6:DVL [plasma membrane]
Where:
  pp-DVL = any of pp-DVL1, pp-DVL2, pp-DVL3
  pp-DVL1: with 2 x phosphorylated residue
  pp-DVL2: with 2 x phosphorylated residue
  pp-DVL3: with 2 x phosphorylated residue
  WNT:FZD:LRP5/6:DVL = complex of pp-DVL, WNT:FZD:LRP5/6
References, PMID: 18077588, 22411803, 17234765, 14636582
Follows, from another pathway: WNT signaling stimulates CSNK1-dependent phosphorylation of DVL (in WNT mediated activation of DVL)
Leads on, in another pathway, to: DVL recruits GSK3beta:AXIN1 to the receptor complex (in Disassembly of the destruction complex and recruitment of AXIN to the membrane)

Step 3: Beta-catenin translocates to the nucleus
Although it is well established that stabilized beta-catenin is translocated to the nucleus upon WNT pathway activation, the mechanisms that control beta-catenin localization are not fully elucidated. Beta-catenin has neither an NLS nor an NES, and its localization likely arises as the result of a complicated balance between shuttling and retention in both the nucleus and the cytoplasm (reviewed in MacDonald et al, 2009, Saito-Diaz et al, 2013). Nuclear entry of beta-catenin is independent of importins and RanGTPase (Fagotto et al, 1998; Yokoya et al, 1999) and beta-catenin has been suggested to interact directly with the nuclear pore complex by virtue of the structural similarity of its ARM domains to the importin-beta HEAT repeats (Kutay et al, 1997; Malik et al, 1997). Beta-catenin may also 'piggy-back' into the nucleus in complex with other proteins such as FOXM1 (Zhang et al, 2011 ) or BCL9 (Townsley et al, 2004). Once in the nucleus, interaction with TCF, BCL9 and Pygopus may function as an anchor for beta-catenin (Tolwinski and Wieschaus, 2001; Townsley et al, 2004; Krieghoff et al, 2006). Many of the components of the destruction complex, including APC and AXIN are also found in the nucleus and are thought to contribute to beta-catenin localization (Henderson and Fagotto, 2002; Cong and Varmus, 2004). Finally, recent work has revealed a role for Rac1 GTPase and Jun N-terminal kinase 2 (JNK2) in the nuclear localization of beta-catenin upon WNT pathway activation, although the mechanism for this remains to be elucidated (Wu et al, 2008).
CTNNB1 [cytosol] → CTNNB1 [nucleoplasm]
References, PMID: 9391096, 10198061, 12223464, 14981260, 23256519, 19619488, 15208637, 9501980, 11493532, 18423204, 9135132, 16554443, 22014570
Follows, from another pathway: Beta-catenin is released from the destruction complex (in Disassembly of the destruction complex and recruitment of AXIN to the membrane)
Followed by: Formation of the beta-catenin:TCF transactivating complex
Leads on, in another pathway, to: p-2S-SMAD2,3:SMAD4, p-2S-SMAD2,3:TRIM33, CTNNB1, EOMES, and TBPL2 bind FOXH1:SMAD3:GSC gene (in Primitive streak formation); CBY1 binds beta-catenin (in Deactivation of the beta-catenin transactivating complex); CTNNB1 binding to CD274 gene (in Regulation of PD-L1(CD274) transcription); LEF1 or TCF7 (TCF1), CTNNB1, and TBPL2 (TRF3) bind the TBXT (T, Brachyury) gene (in Primitive streak formation); p-2S-SMAD2,3:SMAD4, CTNNB1, and TBPL2 bind FOXH1:SMAD3:EOMES gene (in Primitive streak formation); Beta-catenin binds SOX proteins (in Deactivation of the beta-catenin transactivating complex); CTNNBIP1 binds beta-catenin (in Deactivation of the beta-catenin transactivating complex); TCF7L1 and CTNNB1 bind the GBX2 gene (in Specification of the neural plate border); Beta-catenin displaces TLE:HDAC1 from TCF/LEF (in Formation of the beta-catenin:TCF transactivating complex); CHD8 binds beta-catenin to negatively regulate WNT-dependent gene expression (in CHD6, CHD7, CHD8, CHD9 subfamily); p-2S-SMAD2,3:TRIM33, p-2S-SMAD2,3:SMAD4, CTNNB1, EOMES, and TBPL2 bind FOXH1:MIXL1 gene (in Primitive streak formation)

Step 4: USP34 deubiquitinates AXIN1,AXIN2
UBP34 (also known as USP34) is a ubiquitin protease that co-precipitates in AXIN-containing complexes. In vitro studies show that the core domain of UBP34 is able to deubiquitinate AXIN purified from HEK293 transfected cells, and knockdown of UBP34 reduces AXIN1 protein levels in vivo. Treatment of UBP34-knockdown cells with the tankyrase inhibitor XAV939 reverses the degradation of AXIN, suggesting that the activity of UBP34 counteracts the tankyrase-dependent ubiquitination and degradation of AXIN. UBP34 plays a not-fully characterized role in the nuclear accumulation of AXIN, where AXIN is thought to positively regulate beta-catenin mediated transcription (Lui et al, 2011).
Ub-RibC-AXIN:TNKS:RNF146 + H2O → RibC-AXIN:TNKS:RNF146 + ubiquitin
Compartment: cytosol
Enzyme or catalyst: USP34, cysteine-type deubiquitinase activity (EC 3.4.19.12)
Where:
  Ub-RibC-AXIN:TNKS:RNF146 = complex of TNKS1/2, RNF146, Ub-RibC-AXIN
  TNKS1/2 = any of TNKS2, TNKS
  Ub-RibC-AXIN = any of Ub-RibC-AXIN1, Ub-RibC-AXIN2
  Ub-RibC-AXIN1: with adenosine diphosphoribosyl (ADP-ribosyl) modified residue, ubiquitinylated lysine
  Ub-RibC-AXIN2: with adenosine diphosphoribosyl (ADP-ribosyl) modified residue, ubiquitinylated lysine
  RibC-AXIN:TNKS:RNF146 = complex of RibC-AXIN:TNKS, RNF146
  RibC-AXIN:TNKS = complex of RibC-AXIN, TNKS1/2
  RibC-AXIN = any of RibC-AXIN1, RibC-AXIN2
  RibC-AXIN1: with adenosine diphosphoribosyl (ADP-ribosyl) modified residue
  RibC-AXIN2: with adenosine diphosphoribosyl (ADP-ribosyl) modified residue
  ubiquitin = any of RPS27A(1-76), UBA52(1-76), UBB(1-76), UBB(77-152), UBB(153-228), UBC(1-76), UBC(77-152), UBC(153-228), UBC(229-304), UBC(305-380), UBC(381-456), UBC(457-532), UBC(533-608), UBC(609-684)
References, PMID: 21383061
Follows, from another pathway: RNF146 ubiquitinates ADP-ribosylated AXIN (in Degradation of AXIN)

Step 5: Canonical WNT signaling through the atypical receptor RYK
RYK is an atypical receptor tyrosine kinase-like receptor that is required for craniofacial and skeletal development, axon guidance and neuronal differentiation. RYK has an extracellular WNT-binding WIF domain, a putative tetrabasic cleavage site, an intracellular PDZ domain and a cytosolic RTK-like catalytic site that is rendered inactive by a number of substitutions at conserved positions (reviewed in Fradkin et al, 2010; Keeble et al, 2006a). The WIF domain of RYK has been shown to interact with WNT1, 3, 3A and 5A and signaling through RYK is believed to contribute to both canonical and non-canonical WNT pathways (Lu et al, 2004; Keeble et al, 2006b; Liu et al, 2005; Macheda et al, 2012; Schmitt et al, 2006; reviewed in Keeble et al, 2006a).
Expression of a beta-catenin-dependent reporter gene has been demonstrated after RYK-binding by WNT1 and WNT3A, however the details of downstream signaling remain to be clarified (Lu et al, 2004; Berndt et al, 2011). Signaling through RYK may occur in the context of a RYK-FZD co-receptor and appears to involve the recruitment of DVL (Lu et al, 2004). The E3 ligase Mindbomb (MIB1) was also identified as a RYK-interacting protein that contributes to canonical WNT signaling, possibly by regulating the levels of RYK at the cell surface (Berndt et al, 2011). Finally, RYK has been shown to be cleaved by gamma-secretase in response to WNT3, liberating a intracellular domain (ICD) that translocates to the nucleus and that is required for neuronal differentitation (Lyu et al, 2008). The significance of these findings is not yet fully clear.
RYK [plasma membrane] + RYK-binding WNTs [extracellular region] → RYK:WNTs [plasma membrane]
Where:
  RYK-binding WNTs = any of N4GlycoAsn-PalmS WNT1, N4GlycoAsn-PalmS WNT3, N4GlycoAsn-PalmS WNT3A, palmitoleyl-N-glycosyl WNT5A
  N4GlycoAsn-PalmS WNT3: with N4-glycosyl-L-asparagine, O-palmitoleyl-L-serine at 212
  RYK:WNTs = complex of RYK, RYK-binding WNTs
References, PMID: 16116452, 22773843, 16971168, 19000841, 16723543, 15454084, 21875946, 20004982, 16280981
Follows, from another pathway: secretion of WNT ligands (in WNT ligand biogenesis and trafficking)

Participating genes (sub-pathways included) (191): ADRM1, AKT1, AKT2, AMER1, APC, ASH2L, AXIN1, AXIN2, BCL9, BCL9L, BTRC, CAV1, CBY1, CCDC88C, CDC73, CHD8, CREBBP, CSNK1A1, CSNK1E, CSNK1G2, CSNK2A1, CSNK2A2, CSNK2B, CTBP1, CTNNB1, CTNNBIP1, CUL3, CXXC4, DACT1, DKK1, DKK2, DKK4, DPY30, DVL1, DVL2, DVL3, EP300, FRAT1, FRAT2, FZD1, FZD2, FZD4, FZD5, FZD6, FZD8, GSK3B, H2AB1, H2AC14, H2AC18, H2AC20, H2AC4, H2AC6, H2AC7, H2AJ, H2AX, H2AZ2, H2BC1, H2BC11, H2BC12, H2BC12L, H2BC13, H2BC14, H2BC15, H2BC17, H2BC21, H2BC26, H2BC3, H2BC4, H2BC5, H2BC9, H3-3A, H3-4, H3C1, H3C15, H4C1, HDAC1, HECW1, KAT5, KLHL12, KMT2B, KREMEN1, KREMEN2, LEF1, LEO1, LGR4, LGR5, LGR6, LRP5, LRP6, MEN1, MYC, PIP5K1B, PPP2CA, PPP2CB, PPP2R1A, PPP2R1B, PPP2R5A, PPP2R5B, PPP2R5C, PPP2R5D, PPP2R5E, PSMA1, PSMA2, PSMA3, PSMA4, PSMA5, PSMA6, PSMA7, PSMB1, PSMB2, PSMB3, PSMB4, PSMB5, PSMB6, PSMB7, PSMC1, PSMC2, PSMC3, PSMC4, PSMC5, PSMC6, PSMD1, PSMD11, PSMD12, PSMD13, PSMD14, PSMD2, PSMD3, PSMD6, PSMD7, PSMD8, PYGO1, PYGO2, RBBP5, RBX1, RNF146, RNF43, RPS27A, RSPO1, RSPO2, RSPO3, RSPO4, RUNX3, RUVBL1, RYK, SEM1, SFRP1, SFRP2, SMARCA4, SMURF2, SOST, SOX13, SOX17, SOX2, SOX3, SOX4, SOX6, SOX7, SOX9, SRY, TCF4, TCF7, TCF7L1, TCF7L2, TERT, TLE1, TLE2, TLE3, TLE4, TNKS, TNKS2, TRRAP, UBA52, UBB, UBC, USP34, USP8, WDR5, WIF1, WNT1, WNT3, WNT3A, WNT4, WNT5A, WNT8A, WNT8B, WNT9A, XIAP, XPO1, YWHAZ, ZNRF3